EC 2.7.11.24: mitogen-activated protein kinase (BRENDA) (part 17 of 24)

Source tissue (continued):
- neuroblastoma cell; Homo sapiens [Chen 2008, Maisonneuve 2016]
- neuron; Homo sapiens, Xenopus laevis, Mus musculus, Caenorhabditis elegans [Mohit 1995, Sater 2003, Pocivavsek 2009, Andrusiak 2016]
- neuron (post-mitotic); Mus musculus [Martin 1996]
- neuron (the enzyme is expressed in neuronal tissue); Caenorhabditis elegans [Andrusiak 2016]
- neuronal cell (JNK-1 is specific for neuronal cells); Caenorhabditis elegans [Wolf 2007]
- neuronal cell (activated JNK-1 observed only in neuronal cells); Caenorhabditis elegans [Wolf 2007]
- neutrophil; Homo sapiens [Tudan 2004, Binet 2008]
- NHEK cell; Homo sapiens [Soegaard-Madsen 2010]
- NIH-3T3 cell; Mus musculus [Koeberle 2015]
- oligodendrocyte; Mus musculus [Pocivavsek 2009]
- oocyte; Xenopus laevis, Xenopus sp., Bos taurus, Ovis aries [Posada 1992, Posada 1991, Gotoh 1991, Murphy 2006, Quetglas 2010, Ni 2015]
- osteoblast; Rattus norvegicus [Lewthwaite 2006]
- osteosarcoma cell; Homo sapiens [Qin 2018]
- ovarian serous carcinoma cell (207 different sources, MAPK expression and immunohistochemical analysis, mutational analysis of up-regulating kinases BRAF and KRAS); Homo sapiens [Hsu 2004]
- ovary; Cyprinus carpio, Petunia x hybrida [Hashimoto 1997, Decroocq-Ferrant 1995]
- ovary (higher expression than in the other organs); Salmo salar [Hansen 2007]
- ovary (highly expressed); Salmo salar [Hansen 2007]
- pancreas; Homo sapiens [Kumar 1997]
- PC-12 cell; Rattus norvegicus [Chen 2008]
- PC-12 cell (activation of ERK signaling precedes differentiation of PC12 pheochromocytoma cells into sympathetic-like neurons); Rattus norvegicus [Murphy 2006]
- PCa cell; Homo sapiens [Ma 2014]
- petal; Solanum lycopersicum [Chen 2018]
- phloem (primary and secondary phloem); Populus trichocarpa [Nicole 2006]
- placenta; Homo sapiens [Lee 1995]
- pollen (binuclear pollen); Solanum lycopersicum [Chen 2018]
- prostate cancer cell; Homo sapiens [Ma 2014]
- prostate gland; Rattus norvegicus [Lee 2005, Vikram 2010]
- RAW-264.7 cell; Mus musculus [Lee 2008a, Lin 2009]
- respiratory tract; Homo sapiens [Liu 2008b]
- rheumatoid arthritis synovial fibroblast (RASF); Homo sapiens [Hope 2009]
- root; Medicago sativa, Populus trichocarpa, Arabidopsis thaliana [Jonak 1995, Jonak 2004, Nicole 2006, Han 2014]
- root (6 hours after Trichoderma inoculation, the MAPK mRNA levels in the roots increase, peaking at 4- to 5fold the level in untreated plants, followed by another higher peak 24 hpi); Cucumis sativus [Shoresh 2006]
- root (MPK2); Pisum sativum [Ortiz-Masia 2008]
- root meristematic cell; Arabidopsis thaliana [Kohoutova 2015]
- salivary gland (highly expressed in); Homo sapiens [Wang 1997a]
- seedling; Medicago sativa, Arabidopsis thaliana [Jonak 2004, Han 2014]
- sepal; Solanum lycopersicum [Chen 2018]
- SH-SY5Y cell; Homo sapiens [Chen 2008, Maisonneuve 2016]
- skeletal muscle; Homo sapiens [Stein 1997, Zhu 1994]
- skin (lesional psoriatic skin); Homo sapiens [Soegaard-Madsen 2010]
- small intestine; Homo sapiens [Kumar 1997]
- smooth muscle; Homo sapiens [Liu 2008b]
- spleen; Salmo salar, Mus musculus [Hansen 2007, Kawasaki 2008]
- stamen (MPK2); Pisum sativum [Ortiz-Masia 2008]
- stamen (highest expression); Solanum lycopersicum [Chen 2018]
- stem; Medicago sativa [Jonak 1995]
- sternum (embryonic); Gallus gallus [Shimo 2005]
- synovial sarcoma cell; Homo sapiens [Sakurai 2016]
- synovial tissue; Homo sapiens [Hope 2009]
- T-lymphocyte; Homo sapiens [Owaki 1992]
- testis; Homo sapiens, Rattus norvegicus [Hu 1999, Kumar 1997]
- tetrad of microspores; Solanum lycopersicum [Chen 2018]
- THP-1 cell; Homo sapiens [Zaman 2006, Cogan 2008, Montalban 2008, Pettus 2008, Montalban 2010]
- THP-1 cell (THP-1 assay); Homo sapiens [Lumeras 2009]
- trochophore; Pinctada fucata [Zhang 2018]
- U-87MG cell; Homo sapiens [Beretta 2009, Ohba 2009]
- U-937 cell; Homo sapiens [Hope 2009]
- U2-OS cell; Homo sapiens [Qin 2018]
- vascular endothelial cell (of airway and alveolar endothelium); Homo sapiens [Pelaia 2003]
- vascular smooth muscle cell (obtained from thoracic aorta); Bos taurus [Zhou 2009]
- vascular smooth muscle cell line (VSMC culture); Rattus norvegicus [Fahrenholz 2009]
- WB-F344 cell; Rattus norvegicus [Blaha 2010]
- whole plant (flowering); Medicago sativa [Duerr 1993]
- xylem (primary and secondary xylem); Populus trichocarpa [Nicole 2006]
- Y1-BS1 cell (adrenocortical cell line); Mus musculus [Abidi 2008]
- Y1-BS1 cell (adrenocortical cell line, predominant expression of isozyme p38 MAPKalpha); Mus musculus [Abidi 2008]

Post-translational modification:
- phosphoprotein; Homo sapiens, Arabidopsis thaliana, Rattus norvegicus, Mus musculus [Charest 1993, Mizoguchi 1993, Chen 2010, Kawai 2009, Yanti 2009, Soegaard-Madsen 2010, Daouti 2009, Lin 2009, Fahrenholz 2009, Montalban 2010, Yao 2009, Lumeras 2009, Ohba 2009, Stamboulian 2010, Hope 2009, Onali 2010, Chai 2009, Faugaret 2009, Naidu 2016]
- phosphoprotein (C493C.10 is phosphorylated and activated by mitogen-activated protein kinase kinase sek-5); Caenorhabditis elegans [Andrusiak 2016]
- phosphoprotein (DJNK is phosphorylated and activated by the Drosophila MAP kinase kinase HEP); Drosophila melanogaster [Sluss 1996]
- phosphoprotein (ERK1 and ERK2 are activated by phosphorylation at Thr and Tyr residues, p38 MAPK is activated by phosphorylation at Thr180 and Tyr182); Rattus norvegicus [Lee 2005]
- phosphoprotein (ERK1/2 are phosphorylated and activated by MAPK kinases MEK1/MEK2); Homo sapiens [Ma 2014]
- phosphoprotein (ERK2 is activated by phosphorylation); Mus musculus, Rattus norvegicus [Matsuura 2005, Buckley 2004]
- phosphoprotein (ERKs are phosphorylated, involving protein kinase C and phospholipase D, in signaling pathways by kinases, which are stimulated by the serotonin 5-HT2c receptor, ERK phosphorylation activates its enzyme activity, overview); Homo sapiens [Werry 2005]
- phosphoprotein (Fus3 is phosphorylated and activated by Ste7, Msg5 is a MAPK phosphatase that deactivates Fus3 by dephosphorylation); Saccharomyces cerevisiae [Bashor 2008]
- phosphoprotein (Hog1 performs autophosphorylation, while Fus3 does not); Saccharomyces cerevisiae [Zhu 2000]
- phosphoprotein (JNK is activated by phosphorylation at Thr183 and Tyr185 through MKKs); Mus musculus [Abidi 2008]
- phosphoprotein (JNK-1 is activated by phosphorylation, ambient temperature of 1-37°C specifically influences the activation/phosphorylation of the MAPkinase JNK-1); Caenorhabditis elegans [Wolf 2007]
- phosphoprotein (JNK3 is activated by phosphorylation); Rattus norvegicus [Buckley 2004]
- phosphoprotein (MAPKs are activated by phosphorylation through MAPK kinases); Mus musculus [Kawasaki 2008]
- phosphoprotein (MAPKs are activated by phosphorylation through MAPK kinases, e.g. SIMKK mediates activation of SIMK and SAMK, not of MMK2 and MMK3, by Cu2+, not by Cd2+, no activation of MAPKs SIMK, SAMK, MMK2 and MMK3 by MAPKKs MEK1 and PRKK); Medicago sativa [Jonak 2004]
- phosphoprotein (MAPKs are phosphorylated by their activating MAPK kinases, EC 2.7.11.25); Rattus norvegicus [Bind 2004]
- phosphoprotein (MAPKs are specifically activated by phosphorylation through specific MAPK kinases, EC 2.7.11.25, Fus3 is phosphorylated at 2 sites and activated by scaffolding protein Ste11, pheromones can influence the phosphorylation of MAPKs); Saccharomyces cerevisiae [Schwartz 2004]
- phosphoprotein (MKKs efficiently phosphorylate their cognate, within-pathway MAPKs and do not appreciably phosphorylate MAPKs in other pathways. The ERK MAPK is activated by phosphorylation through MEK1 and MEK2); Mus musculus [Bardwell 2015]
- phosphoprotein (MKKs efficiently phosphorylate their cognate, within-pathway MAPKs and do not appreciably phosphorylate MAPKs in other pathways. The JNK1 MAPK is activated by phosphorylation through MKK4 and MKK7. MKK7 binds to JNK1 preferentially over JNK2 and does not bind to p38. MKK4 exhibits the highest affinity binding for JNK2, followed by JNK1 and then p38); Homo sapiens [Bardwell 2015]
- phosphoprotein (MKKs efficiently phosphorylate their cognate, within-pathway MAPKs and do not appreciably phosphorylate MAPKs in other pathways. The JNK2 MAPK is activated by phosphorylation through MKK4 and MKK7. MKK7 binds to JNK1 preferentially over JNK2 and does not bind to p38. MKK4 exhibits the highest affinity binding for JNK2, followed by JNK1 and then p38); Homo sapiens [Bardwell 2015]
- phosphoprotein (MKKs efficiently phosphorylate their cognate, within-pathway MAPKs and do not appreciably phosphorylate MAPKs in other pathways. The p38 MAPK is activated by phosphorylation through MKK3, MKK6, and MKK4. MKK7 binds to JNK1 preferentially over JNK2 and does not bind to p38. MKK4 exhibits the highest affinity binding for JNK2, followed by JNK1 and then p38); Homo sapiens [Bardwell 2015]
- phosphoprotein (MPK2 is highly autophosphorylated); Echinococcus multilocularis [Gelmedin 2008]
- phosphoprotein (MPK6 is activated by MKK4 MAPK kinase); Arabidopsis thaliana [Kohoutova 2015]
- phosphoprotein (Ste11 is a MAP kinase kinase kinase upstream of Hog1. Ste50 is an adaptor protein required for the catalytic activity of Ste11); Saccharomyces cerevisiae [Hao 2008]
- phosphoprotein (Ste11 is a MAP kinase kinase kinase upstream of Kss1. Ste50 is an adaptor protein required for the catalytic activity of Ste11); Saccharomyces cerevisiae [Hao 2008]
- phosphoprotein (activation by phosphorylation); eukaryota [Hunter 1995]
- phosphoprotein (activity requires phosphorylation of both Tyr and Thr residues, the two phosphorylation sites are separated by only a single residue); Mus musculus [Payne 1991]
- phosphoprotein (autophosphorylation near the pseudosubstrate site); eukaryota [Kemp 1991]
- phosphoprotein (contains the TGY dual phosphorylation site); Homo sapiens [Jiang 1997]
- phosphoprotein (dual phosphorylation site); Homo sapiens [Lee 1995]
- phosphoprotein (enzyme MKK5 phosphorylates and activates MPK6); Arabidopsis thaliana [Kang 2015]
- phosphoprotein (enzyme contains a TGY dual phosphorylation site, which is required for its kinase activity); Homo sapiens [Jiang 1996]
- phosphoprotein (enzyme is activated by dual phosphorylation); Mus musculus [Canagarajah 1997]
- phosphoprotein (enzyme is activated through phosphorylation of Tyr and Thr residues); Rattus norvegicus [Kyriakis 1994]
- phosphoprotein (enzyme is regulated by Tyr phosphorylation); Mus musculus [Her 1991]
- phosphoprotein (full activation of the MAP kinases requires dual phosphorylation of the Thr and Tyr residues in the TXY motif of the activation loop by MAP kinase kinases. Dephosphorylation of MAP kinases by phosphatases, e.g. multiple serine/threonine phosphatases, tyrosine-specific phosphatases, and dual specificity phosphatases, leads to formation of monophosphorylated enzymes and inhibition of the MAP kinases. p38alpha phosphorylated at both Thr180 and Tyr182 is 10-20fold more active than p38alpha phosphorylated at Thr180 only, whereas p38alpha phosphorylated at Tyr182 alone is inactive, the dual-specific MKP5, the tyrosine-specific hematopoietic protein-tyrosine phosphatase, and the serine/threonine-specific PP2Calpha are all highly specific for the dephosphorylation of p38alpha, p38alpha phosphorylation by MKK6, kinetics, overview); Mus musculus [Zhang 2008]
- phosphoprotein (jnk-1 is phosphorylated and activated by mitogen-activated protein kinase kinase sek-4); Caenorhabditis elegans [Andrusiak 2016]
- phosphoprotein (kgb-1 is phosphorylated and activated by mitogen-activated protein kinase kinase jkk-1); Caenorhabditis elegans [Andrusiak 2016]
- phosphoprotein (kgb-2 is phosphorylated and activated by mitogen-activated protein kinase kinase sek-3); Caenorhabditis elegans [Andrusiak 2016]
- phosphoprotein (kinase p38 is tyrosine phosphorylated in response to LPS); Mus musculus [Han 1994]
- phosphoprotein (native and recombinant p38 MAPKalpha is activated by phosphorylation at Thr180 and Tyr182 through recombinant GST-tagged MKK6b mutant S207E/T211E, for activation and specific dual phosphorylation of the recombinant enzyme); Mus musculus [Szafranska 2005b]
- phosphoprotein (p38 MAP kinase is activated by autophosphorylation); Echinococcus multilocularis [Gelmedin 2008]
- phosphoprotein (p38 MAPK is activated by phosphorylation); Gallus gallus, Mus musculus [Kong 2005, Koeberle 2015]

References:
[Hunter 1995] Hunter, T. Protein kinases and phosphatases: the yin and yang of protein phosphorylation and signaling (1995), Cell, 80, 225-236.
[Kemp 1991] Kemp, B.E.; Pearson, R.B.; House, M. Pseudosubstrate-based peptide inhibitors (1991), Methods Enzymol., 201, 287-304.
[Hu 1999] Hu, M.C.; Wang, Y.P.; Mikhail, A.; Qiu, W.R.; Tan, T.H. Murine p38-delta mitogen-activated protein kinase, a developmentally regulated protein kinase that is activated by stress and proinflammatory cytokines (1999), J. Biol. Chem., 274, 7095-7102.
[Wang 1997a] Wang, X.S.; Diener, K.; Manthey, C.L.; Wang, S.; Rosenzweig, B.; Bray, J.; Delaney, J.; Cole, C.N.; Chan-Hui, P.Y.; Mantlo, N.; Lichenstein, H.S.; Zukowski, M.; Yao, Z. Molecular cloning and characterization of a novel p38 mitogen-activated protein kinase (1997), J. Biol. Chem., 272, 23668-23674.
[Kumar 1997] Kumar, S.; McDonnell, P.C.; Gum, R.J.; Hand, A.T.; Lee, J.C.; Young, P.R. Novel homologues of CSBP/p38 MAP kinase: activation, substrate specificity and sensitivity to inhibition by pyridinyl imidazoles (1997), Biochem. Biophys. Res. Commun., 235, 533-538.
[Jiang 1997] Jiang, Y.; Gram, H.; Zhao, M.; New, L.; Gu, J.; Feng, L.; Di Padova, F.; Ulevitch, R.J.; Han, J. Characterization of the structure and function of the fourth member of p38 group mitogen-activated protein kinases, p38delta (1997), J. Biol. Chem., 272, 30122-30128.
[Hashimoto 1997] Hashimoto, H.; Matsuo, Y.; Yokoyama, Y.; Toyohara, H.; Sakaguchi, M. Structure and expression of carp mitogen-activated protein kinases homologous to mammalian JNK/SAPK (1997), J. Biochem., 122, 381-386.
[Posada 1992] Posada, J.; Cooper, J.A. Requirements for phosphorylation of MAP kinase during meiosis in Xenopus oocytes (1992), Science, 255, 212-215.
[Posada 1991] Posada, J.; Sanghera, J.; Pelech, S.; Aebersold, R.; Cooper, J.A. Tyrosine phosphorylation and activation of homologous protein kinases during oocyte maturation and mitogenic activation of fibroblasts (1991), Mol. Cell. Biol., 11, 2517-2528.
[Gotoh 1991] Gotoh, Y.; Moriyama, K.; Matsuda, S.; Okumura, E.; Kishimoto, T.; Kawasaki, H.; Suzuki, K.; Yahara, I.; Sakai, H.; Nishida, E. Xenopus M phase MAP kinase: isolation of its cDNA and activation by MPF (1991), EMBO J., 10, 2661-2668.
[Charest 1993] Charest, D.L.; Mordret, G.; Harder, K.W.; Jirik, F.; Pelech, S.L. Molecular cloning, expression, and characterization of the human mitogen-activated protein kinase p44erk1 (1993), Mol. Cell. Biol., 13, 4679-4690.
[Owaki 1992] Owaki, H.; Makar, R.; Boulton, T.G.; Cobb, M.H.; Geppert, T.D. Extracellular signal-regulated kinases in T cells: characterization of human ERK1 and ERK2 cDNAs (1992), Biochem. Biophys. Res. Commun., 182, 1416-1422.
[Canagarajah 1997] Canagarajah, B.J.; Khokhlatchev, A.; Cobb, M.H.; Goldsmith, E.J. Activation mechanism of the MAP kinase ERK2 by dual phosphorylation (1997), Cell, 90, 859-869.
[Payne 1991] Payne, D.M.; Rossomando, A.J.; Martino, P.; Erickson, A.K.; Her, J.H.; Shabanowitz, J.; Hunt, D.F.; Weber, M.J.; Sturgill, T.W. Identification of the regulatory phosphorylation sites in pp42/mitogen-activated protein kinase (MAP kinase) (1991), EMBO J., 10, 885-892.
[Her 1991] Her, J.H.; Wu, J.; Rall, T.B.; Sturgill, T.W.; Weber, M.J. Sequence of pp42/MAP kinase, a serine/threonine kinase regulated by tyrosine phosphorylation (1991), Nucleic Acids Res., 19, 3743.
[Han 1994] Han, J.; Lee, J.D.; Bibbs, L.; Ulevitch, R.J. A MAP kinase targeted by endotoxin and hyperosmolarity in mammalian cells (1994), Science, 265, 808-811.
[Kyriakis 1994] Kyriakis, J.M.; Banerjee, P.; Nikolakaki, E.; Dai, T.; Rubie, E.A.; Ahmad, M.F.; Avruch, J.; Woodgett, J.R. The stress-activated protein kinase subfamily of c-Jun kinases (1994), Nature, 369, 156-160.
[Mohit 1995] Mohit, A.A.; Martin, J.H.; Miller, C.A. P493F12 kinase: a novel MAP kinase expressed in a subset of neurons in the human nervous system (1995), Neuron, 14, 67-78.
[Sluss 1996] Sluss, H.K.; Han, Z.; Barrett, T.; Davis, R.J.; Ip, Y.T. A JNK signal transduction pathway that mediates morphogenesis and an immune response in Drosophila (1996), Genes Dev., 10, 2745-2758.
[Duerr 1993] Duerr, B.; Gawienowski, M.; Ropp, T.; Jacobs, T. MsERK1: a mitogen-activated protein kinase from a flowering plant (1993), Plant Cell, 5, 87-96.
[Lee 1995] Lee, J.D.; Ulevitch, R.J.; Han, J. Primary structure of BMK1: a new mammalian map kinase (1995), Biochem. Biophys. Res. Commun., 213, 715-724.
[Stein 1997] Stein, B.; Yang, M.X.; Young, D.B.; Janknecht, R.; Hunter, T.; Murray, B.W.; Barbosa, M.S. P38-2, a novel mitogen-activated protein kinase with distinct properties (1997), J. Biol. Chem., 272, 19509-19517.
[Jiang 1996] Jiang, Y.; Chen, C.; Li, Z.; Guo, W.; Gegner, J.A.; Lin, S.; Han, J. Characterization of the structure and function of a new mitogen-activated protein kinase (p38beta) (1996), J. Biol. Chem., 271, 17920-17926.
[Zhu 1994] Zhu, A.X.; Zhao, Y.; Moller, D.E.; Flier, J.S. Cloning and characterization of p97MAPK, a novel human homolog of rat ERK-3 (1994), Mol. Cell. Biol., 14, 8202-8211.
[Mizoguchi 1993] Mizoguchi, T.; Hayashida, N.; Yamaguchi-Shinozaki, K.; Kamada, H.; Shinozaki, K. ATMPKs: a gene family of plant MAP kinases in Arabidopsis thaliana (1993), FEBS Lett., 336, 440-444.
[Jonak 1995] Jonak, C.; Kiegerl, S.; Lloyd, C.; Chan, J.; Hirt, H. MMK2, a novel alfalfa MAP kinase, specifically complements the yeast MPK1 function (1995), Mol. Gen. Genet., 248, 686-694.
[Decroocq-Ferrant 1995] Decroocq-Ferrant, V.; Decroocq, S.; Van Went, J.; Schmidt, E.; Kreis, M. A homologue of the MAP/ERK family of protein kinase genes is expressed in vegetative and in female reproductive organs of Petunia hybrida (1995), Plant Mol. Biol., 27, 339-350.
[Martin 1996] Martin, J.H.; Mohit, A.A.; Miller, C.A. Developmental expression in the mouse nervous system of the p493F12 SAP kinase (1996), Brain Res. Mol. Brain Res., 35, 47-57.
[Werry 2005] Werry, T.D.; Gregory, K.J.; Sexton, P.M.; Christopoulos, A. Characterization of serotonin 5-HT2C receptor signaling to extracellular signal-regulated kinases 1 and 2 (2005), J. Neurochem., 93, 1603-1615.
[Zhu 2000] Zhu, H.; Klemic, J.F.; Chang, S.; Bertone, P.; Casamayor, A.; Klemic, K.G.; Smith, D.; Gerstein, M.; Reed, M.A.; Snyder, M. Analysis of yeast protein kinases using protein chips (2000), Nat. Genet., 26, 283-289.
[Schwartz 2004] Schwartz, M.A.; Madhani, H.D. Principles of MAP kinase signaling specificity in Saccharomyces cerevisiae (2004), Annu. Rev. Genet., 38, 725-748.
[Matsuura 2005] Matsuura, I.; Wang, G.; He, D.; Liu, F. Identification and characterization of ERK MAP kinase phosphorylation sites in Smad3 (2005), Biochemistry, 44, 12546-12553.
[Tudan 2004] Tudan, C.; Jackson, J.K.; Higo, T.T.; Hampong, M.; Pelech, S.L.; Burt, H.M. Calcium pyrophosphate dihydrate crystal associated induction of neutrophil activation and repression of TNF-alpha-induced apoptosis is mediated by the p38 MAP kinase (2004), Cell. Signal., 16, 211-221.
[Hsu 2004] Hsu, C.Y.; Bristow, R.; Cha, M.S.; Wang, B.G.; Ho, C.L.; Kurman, R.J.; Wang, T.L.; Shih Ie, M. Characterization of active mitogen-activated protein kinase in ovarian serous carcinomas (2004), Clin. Cancer Res., 10, 6432-6436.
[Pelaia 2003] Pelaia, G.; Cuda, G.; Vatrella, A.; Fratto, D.; Tagliaferri, P.; Maselli, R.; Costanzo, F.S.; Marsico, S.A. Mitogen-activated protein kinases: new molecular targets for pharmacological treatment of inflammatory lung diseases (2003), Curr. Med. Chem., 2, 131-141.
[Sater 2003] Sater, A.K.; El-Hodiri, H.M.; Goswami, M.; Alexander, T.B.; Al-Sheikh, O.; Etkin, L.D.; Akif Uzman, J. Evidence for antagonism of BMP-4 signals by MAP kinase during Xenopus axis determination and neural specification (2003), Differentiation, 71, 434-444.
[Szafranska 2005b] Szafranska, A.E.; Dalby, K.N. Kinetic mechanism for p38 MAP kinase alpha. A partial rapid-equilibrium random-order ternary-complex mechanism for the phosphorylation of a protein substrate (2005), FEBS J., 272, 4631-4645.
[Lee 2005] Lee, J.Y.; Yu, B.P.; Chung, H.Y. Activation mechanisms of endothelial NF-kappaB, IKK, and MAP kinase by tert-butyl hydroperoxide (2005), Free Radic. Res., 39, 399-409.
[Buckley 2004] Buckley, C.T.; Sekiya, F.; Kim, Y.J.; Rhee, S.G.; Caldwell, K.K. Identification of phospholipase C-gamma1 as a mitogen-activated protein kinase substrate (2004), J. Biol. Chem., 279, 41807-41814.
[Shimo 2005] Shimo, T.; Koyama, E.; Sugito, H.; Wu, C.; Shimo, S.; Pacifici, M. Retinoid signaling regulates CTGF expression in hypertrophic chondrocytes with differential involvement of MAP kinases (2005), J. Bone Miner. Res., 20, 867-877.
[Bind 2004] Bind, E.; Kleyner, Y.; Skowronska-Krawczyk, D.; Bien, E.; Dynlacht, B.D.; Sanchez, I. A novel mechanism for mitogen-activated protein kinase localization (2004), Mol. Biol. Cell, 15, 4457-4466.
[Kong 2005] Kong, J.Y.; Klassen, S.S.; Rabkin, S.W. Ceramide activates a mitochondrial p38 mitogen-activated protein kinase: a potential mechanism for loss of mitochondrial transmembrane potential and apoptosis (2005), Mol. Cell. Biochem., 278, 39-51.
[Jonak 2004] Jonak, C.; Nakagami, H.; Hirt, H. Heavy metal stress. Activation of distinct mitogen-activated protein kinase pathways by copper and cadmium (2004), Plant Physiol., 136, 3276-3283.
[Zaman 2006] Zaman, G.J.; van der Lee, M.M.; Kok, J.J.; Nelissen, R.L.; Loomans, E.E. Enzyme fragment complementation binding assay for p38alpha mitogen-activated protein kinase to study the binding kinetics of enzyme inhibitors (2006), Assay Drug Dev. Technol., 4, 411-420.
[Nicole 2006] Nicole, M.C.; Hamel, L.P.; Morency, M.J.; Beaudoin, N.; Ellis, B.E.; Seguin, A. MAP-ping genomic organization and organ-specific expression profiles of poplar MAP kinases and MAP kinase kinases (2006), BMC Genet., 7, 223.
[Lewthwaite 2006] Lewthwaite, J.C.; Bastow, E.R.; Lamb, K.J.; Blenis, J.; Wheeler-Jones, C.P.; Pitsillides, A.A. A specific mechanomodulatory role for p38 MAPK in embryonic joint articular surface cell MEK-ERK pathway regulation (2006), J. Biol. Chem., 281, 11011-11018.
[Wolf 2007] Wolf, M.; Nunes, F.; Henkel, A.; Heinick, A.; Paul, R.J. The MAP kinase JNK-1 of Caenorhabditis elegans: Location, activation, and influences over temperature-dependent insulin-like signaling, stress responses, and fitness (2007), J. Cell. Physiol., 214, 721-729.
[Hansen 2007] Hansen, T.E.; Jorgensen, J.B. Cloning and characterisation of p38 MAP kinase from Atlantic salmon A kinase important for regulating salmon TNF-2 and IL-1beta expression (2007), Mol. Immunol., 44, 3137-3146.
[Shoresh 2006] Shoresh, M.; Gal-On, A.; Leibman, D.; Chet, I. Characterization of a mitogen-activated protein kinase gene from cucumber required for trichoderma-conferred plant resistance (2006), Plant Physiol., 142, 1169-1179.
[Murphy 2006] Murphy, L.O.; Blenis, J. MAPK signal specificity: the right place at the right time (2006), Trends Biochem. Sci., 31, 268-275.
[Kawasaki 2008] Kawasaki, T.; Choudhry, M.A.; Schwacha, M.G.; Fujimi, S.; Lederer, J.A.; Bland, K.I.; Chaudry, I.H. Trauma-hemorrhage inhibits splenic dendritic cell proinflammatory cytokine production via a mitogen-activated protein kinase process (2008), Am. J. Physiol. Cell Physiol., 294, C754-C764.
[Gelmedin 2008] Gelmedin, V.; Caballero-Gamiz, R.; Brehm, K. Characterization and inhibition of a p38-like mitogen-activated protein kinase (MAPK) from Echinococcus multilocularis: antiparasitic activities of p38 MAPK inhibitors (2008), Biochem. Pharmacol., 76, 1068-1081.
[Cogan 2008] Cogan, D.A.; Aungst, R.; Breinlinger, E.C.; Fadra, T.; Goldberg, D.R.; Hao, M.H.; Kroe, R.; Moss, N.; Pargellis, C.; Qian, K.C.; Swinamer, A.D. Structure-based design and subsequent optimization of 2-tolyl-(1,2,3-triazol-1-yl-4-carboxamide) inhibitors of p38 MAP kinase (2008), Bioorg. Med. Chem. Lett., 18, 3251-3255.
[Montalban 2008] Montalban, A.G.; Boman, E.; Chang, C.D.; Ceide, S.C.; Dahl, R.; Dalesandro, D.; Delaet, N.G.; Erb, E.; Gibbs, A.; Kahl, J.; Kessler, L.; Lundstroem, J.; Miller, S.; Nakanishi, H.; Roberts, E.; Saiah, E.; Sullivan, R.; Wang, Z.; Larson, C.J. Reverse alpha-ketoamide-based p38 MAP kinase inhibitors (2008), Bioorg. Med. Chem. Lett., 18, 5456-5459.
[Lee 2008a] Lee, P.Y.; Tsai, P.S.; Huang, Y.H.; Huang, C.J. Inhibition of toll-like receptor-4, nuclear factor-kappaB and mitogen-activated protein kinase by lignocaine may involve voltage-sensitive sodium channels (2008), Clin. Exp. Pharmacol. Physiol., 35, 1052-1058.
[Chen 2008] Chen, L.; Liu, L.; Huang, S. Cadmium activates the mitogen-activated protein kinase (MAPK) pathway via induction of reactive oxygen species and inhibition of protein phosphatases 2A and 5 (2008), Free Radic. Biol. Med., 45, 1035-1044.
[Liu 2008b] Liu, W.; Liang, Q.; Balzar, S.; Wenzel, S.; Gorska, M.; Alam, R. Cell-specific activation profile of extracellular signal-regulated kinase 1/2, Jun N-terminal kinase, and p38 mitogen-activated protein kinases in asthmatic airways (2008), J. Allergy Clin. Immunol., 121, 893-902.e2.
[Zhang 2008] Zhang, Y.Y.; Mei, Z.Q.; Wu, J.W.; Wang, Z.X. Enzymatic activity and substrate specificity of mitogen-activated protein kinase p38alpha in different phosphorylation states (2008), J. Biol. Chem., 283, 26591-26601.
[Hao 2008] Hao, N.; Zeng, Y.; Elston, T.C.; Dohlman, H.G. Control of MAP kinase specificity by feedback phosphorylation of a shared adaptor protein Ste50 (2008), J. Biol. Chem., 283, 33798-33802.
[Abidi 2008] Abidi, P.; Zhang, H.; Zaidi, S.M.; Shen, W.J.; Leers-Sucheta, S.; Cortez, Y.; Han, J.; Azhar, S. Oxidative stress-induced inhibition of adrenal steroidogenesis requires participation of p38 mitogen-activated protein kinase signaling pathway (2008), J. Endocrinol., 198, 193-207.
[Binet 2008] Binet, F.; Girard, D. Novel human neutrophil agonistic properties of arsenic trioxide: involvement of p38 mitogen-activated protein kinase and/or c-jun NH2-terminal MAPK but not extracellular signal-regulated kinases-1/2 (2008), J. Leukoc. Biol., 84, 1613-1622.
[Pettus 2008] Pettus, L.H.; Xu, S.; Cao, G.Q.; Chakrabarti, P.P.; Rzasa, R.M.; Sham, K.; Wurz, R.P.; Zhang, D.; Middleton, S.; Henkle, B.; Plant, M.H.; Saris, C.J.; Sherman, L.; Wong, L.M.; Powers, D.A.; Tudor, Y.; Yu, V.; Lee, M.R.; Syed, R.; Hsieh, F.; Tasker, A.S. 3-amino-7-phthalazinylbenzoisoxazoles as a novel class of potent, selective, and orally available inhibitors of p38alpha mitogen-activated protein kinase (2008), J. Med. Chem., 51, 6280-6292.
[Ortiz-Masia 2008] Ortiz-Masia, D.; Perez-Amador, M.A.; Carbonell, P.; Aniento, F.; Carbonell, J.; Marcote, M.J. Characterization of PsMPK2, the first C1 subgroup MAP kinase from pea (Pisum sativum L.) (2008), Planta, 227, 1333-1342.
[Bashor 2008] Bashor, C.J.; Helman, N.C.; Yan, S.; Lim, W.A. Using engineered scaffold interactions to reshape MAP kinase pathway signaling dynamics (2008), Science, 319, 1539-1543.
[Chen 2010] Chen, B.; Ma, Y.; Meng, R.; Xiong, Z.; Zhang, C.; Chen, G.; Zhang, A.; Dong, Y. MG132, a proteasome inhibitor, attenuates pressure-overload-induced cardiac hypertrophy in rats by modulation of mitogen-activated protein kinase signals (2010), Acta Biochim. Biophys. Sin. (Shanghai), 42, 253-258.
[Kawai 2009] Kawai, K.; Saito, A.; Sudo, T.; Osada, H. A p38 mitogen-activated protein kinase inhibitor screening method using growth recovery of Escherichia coli as an index (2009), Anal. Biochem., 388, 128-133.
[Pocivavsek 2009] Pocivavsek, A.; Rebeck, G.W. Inhibition of c-Jun N-terminal kinase increases apoE expression in vitro and in vivo (2009), Biochem. Biophys. Res. Commun., 387, 516-520.
[Yanti 2009] Yanti, H.K.; Lee, M.; Kim, D.; Hwang, J.K. Inhibitory effect of panduratin A on c-Jun N-terminal kinase and activator protein-1 signaling involved in Porphyromonas gingivalis supernatant-stimulated matrix metalloproteinase-9 expression in human oral epidermoid cells (2009), Biol. Pharm. Bull., 32, 1770-1775.
[Soegaard-Madsen 2010] Soegaard-Madsen, L.; Johansen, C.; Iversen, L.; Kragballe, K. Adalimumab therapy rapidly inhibits p38 mitogen-activated protein kinase activity in lesional psoriatic skin preceding clinical improvement (2010), Br. J. Dermatol., 162, 1216-1223.
[Daouti 2009] Daouti, S.; Wang, H.; Li, W.H.; Higgins, B.; Kolinsky, K.; Packman, K.; Specian, A.; Kong, N.; Huby, N.; Wen, Y.; Xiang, Q.; Podlaski, F.J.; He, Y.; Fotouhi, N.; Heimbrook, D.; Niu, H. Characterization of a novel mitogen-activated protein kinase kinase 1/2 inhibitor with a unique mechanism of action for cancer therapy (2009), Cancer Res., 69, 1924-1932.
[Lin 2009] Lin, H.Y.; Shen, S.C.; Lin, C.W.; Wu, M.S.; Chen, Y.C. Cobalt protoporphyrin inhibition of lipopolysaccharide or lipoteichoic acid-induced nitric oxide production via blocking c-Jun N-terminal kinase activation and nitric oxide enzyme activity (2009), Chem. Biol. Interact., 180, 202-210.
[Beretta 2009] Beretta, F.; Bassani, S.; Binda, E.; Verpelli, C.; Bello, L.; Galli, R.; Passafaro, M. The GluR2 subunit inhibits proliferation by inactivating Src-MAPK signalling and induces apoptosis by means of caspase 3/6-dependent activation in glioma cells (2009), Eur. J. Neurosci., 30, 25-34.
[Zhou 2009] Zhou, C.H.; Wu, X.H.; Wu, Y.Q. Nobiletin, a dietary phytochemical, inhibits vascular smooth muscle cells proliferation via calcium-mediated c-Jun N-terminal kinases pathway (2009), Eur. J. Pharmacol., 615, 55-60.
[Fahrenholz 2009] Fahrenholz, M.; Real, R.; Kueken, A.; Saxena, A.; Orzechowski, H.D. Single low-dose administration of pharmacological inhibitor of mitogen-activated ERK kinase to the adventitia of the injured rat carotid artery suppresses neointima formation and inhibits nuclear ERK signaling (2009), Eur. J. Pharmacol., 617, 90-96.
[Montalban 2010] Montalban, A.G.; Boman, E.; Chang, C.D.; Ceide, S.C.; Dahl, R.; Dalesandro, D.; Delaet, N.G.; Erb, E.; Ernst, J.; Gibbs, A.; Kahl, J.; Kessler, L.; Lundstroem, J.; Miller, S.; Nakanishi, H.; Roberts, E.; Saiah, E.; Sullivan, R.; Wang, Z.; Larson, C.J. KR-003048, a potent, orally active inhibitor of p38 mitogen-activated protein kinase (2010), Eur. J. Pharmacol., 632, 93-102.
[Yao 2009] Yao, K.; Cho, Y.Y.; Bode, A.M.; Vummenthala, A.; Park, J.G.; Liu, K.; Pang, Y.P.; Dong, Z. A selective small-molecule inhibitor of c-Jun N-terminal kinase 1 (2009), FEBS Lett., 583, 2208-2212.
[Lumeras 2009] Lumeras, W.; Caturla, F.; Vidal, L.; Esteve, C.; Balague, C.; Orellana, A.; Dominguez, M.; Roca, R.; Huerta, J.M.; Godessart, N.; Vidal, B. Design, synthesis, and structure-activity relationships of aminopyridine N-oxides, a novel scaffold for the potent and selective inhibition of p38 mitogen activated protein kinase (2009), J. Med. Chem., 52, 5531-5545.
[Ohba 2009] Ohba, S.; Hirose, Y.; Kawase, T.; Sano, H. Inhibition of c-Jun N-terminal kinase enhances temozolomide-induced cytotoxicity in human glioma cells (2009), J. Neurooncol., 95, 307-316.
[Stamboulian 2010] Stamboulian, S.; Choi, J.S.; Ahn, H.S.; Chang, Y.W.; Tyrrell, L.; Black, J.A.; Waxman, S.G.; Dib-Hajj, S.D. ERK1/2 mitogen-activated protein kinase phosphorylates sodium channel Na(v)1.7 and alters its gating properties (2010), J. Neurosci., 30, 1637-1647.
[Hope 2009] Hope, H.R.; Anderson, G.D.; Burnette, B.L.; Compton, R.P.; Devraj, R.V.; Hirsch, J.L.; Keith, R.H.; Li, X.; Mbalaviele, G.; Messing, D.M.; Saabye, M.J.; Schindler, J.F.; Selness, S.R.; Stillwell, L.I.; Webb, E.G.; Zhang, J.; Monahan, J.B. Anti-inflammatory properties of a novel N-phenyl pyridinone inhibitor of p38 mitogen-activated protein kinase: preclinical-to-clinical translation (2009), J. Pharmacol. Exp. Ther., 331, 882-895.
[Onali 2010] Onali, P.; Dedoni, S.; Olianas, M.C. Direct agonist activity of tricyclic antidepressants at distinct opioid receptor subtypes (2010), J. Pharmacol. Exp. Ther., 332, 255-265.
[Chai 2009] Chai, B.; Li, J.Y.; Zhang, W.; Wang, H.; Mulholland, M.W. Melanocortin-4 receptor activation inhibits c-Jun N-terminal kinase activity and promotes insulin signaling (2009), Peptides, 30, 1098-1104.
[Vikram 2010] Vikram, A.; Jena, G.B.; Ramarao, P. Increased cell proliferation and contractility of prostate in insulin resistant rats: linking hyperinsulinemia with benign prostate hyperplasia (2010), Prostate, 70, 79-89.
[Quetglas 2010] Quetglas, M.D.; Adona, P.R.; de Bem, T.H.; Pires, P.R.; Leal, C.L. Effect of cyclin-dependent kinase (CDK) inhibition on expression, localization and activity of maturation promoting factor (MPF) and mitogen activated protein kinase (MAPK) in bovine oocytes (2010), Reprod. Domest. Anim., 45, 1074-1081.
[Blaha 2010] Blaha, L.; Babica, P.; Hilscherova, K.; Upham, B.L. Inhibition of gap-junctional intercellular communication and activation of mitogen-activated protein kinases by cyanobacterial extracts--indications of novel tumor-promoting cyanotoxins? (2010), Toxicon, 55, 126-134.
[Faugaret 2009] Faugaret, D.; Dauba, A.; Baron, C.; Velge-Roussel, F.; Lebranchu, Y. Mycophenolic acid inhibits p38 mitogen-activated protein kinase in human monocyte-derived dendritic cells stimulated by lipopolysaccharide (2009), Transplant. Proc., 41, 698-699.
[Sakurai 2016] Sakurai, T.; Yoshiga, D.; Ariyoshi, W.; Okinaga, T.; Kiyomiya, H.; Furuta, J.; Yoshioka, I.; Tominaga, K.; Nishihara, T. Essential role of mitogen-activated protein kinases in IL-17A-induced MMP-3 expression in human synovial sarcoma cells (2016), BMC Res. Notes, 9, 68.
[Koeberle 2015] Koeberle, A.; Pergola, C.; Shindou, H.; Koeberle, S.C.; Shimizu, T.; Laufer, S.A.; Werz, O. Role of p38 mitogen-activated protein kinase in linking stearoyl-CoA desaturase-1 activity with endoplasmic reticulum homeostasis (2015), FASEB J., 29, 2439-2449.
[Ma 2014] Ma, B.; Wells, A. The mitogen-activated protein (MAP) kinases p38 and extracellular signal-regulated kinase (ERK) are involved in hepatocyte-mediated phenotypic switching in prostate cancer cells (2014), J. Biol. Chem., 289, 11153-11161.
[Bardwell 2015] Bardwell, A.J.; Bardwell, L. Two hydrophobic residues can determine the specificity of mitogen-activated protein kinase docking interactions (2015), J. Biol. Chem., 290, 26661-26674.
[Maisonneuve 2016] Maisonneuve, P.; Caillet-Saguy, C.; Vaney, M.; Bibi-Zainab, E.; Sawyer, K.; Raynal, B.; Haouz, A.; Delepierre, M.; Lafon, M.; Cordier, F.; Wolff, N. Molecular basis of the interaction of the human protein tyrosine phosphatase non-receptor type 4 (PTPN4) with the mitogen-activated protein kinase p38gamma (2016), J. Biol. Chem., 291, 16699-16708.
[Andrusiak 2016] Andrusiak, M.G.; Jin, Y. Context specificity of stress-activated mitogen-activated protein (MAP) kinase signaling: the story as told by Caenorhabditis elegans (2016), J. Biol. Chem., 291, 7796-7804.
[Han 2014] Han, S.; Wang, C.; Wang, W.; Jiang, J. Mitogen-activated protein kinase 6 controls root growth in Arabidopsis by modulating Ca2+-based Na+ flux in root cell under salt stress (2014), J. Plant Physiol., 171, 26-34.
[Kohoutova 2015] Kohoutova, L.; Kourova, H.; Nagy, S.K.; Volc, J.; Halada, P.; Meszaros, T.; Meskiene, I.; Boegre, L.; Binarova, P. The Arabidopsis mitogen-activated protein kinase 6 is associated with gamma-tubulin on microtubules, phosphorylates EB1c and maintains spindle orientation under nitrosative stress (2015), New Phytol., 207, 1061-1074.
[Kang 2015] Kang, S.; Yang, F.; Li, L.; Chen, H.; Chen, S.; Zhang, J. The Arabidopsis transcription factor brassinosteroid insensitive1-ethyl methanesulfonate-suppressor1 is a direct substrate of mitogen-activated protein kinase6 and regulates immunity (2015), Plant Physiol., 167, 1076-1086.
[Ni 2015] Ni, H.; Sheng, X.; Cui, X.; Gu, M.; Liu, Y.; Qi, X.; Xing, S.; Guo, Y. Epidermal growth factor-mediated mitogen-activated protein kinase3/1 pathway is conducive to in vitro maturation of sheep oocytes (2015), PLoS ONE, 10, e0120418.
[Zhang 2018] Zhang, H.; Ou, Z.; Xu, M.; Huang, X.; Liu, W.; Shi, Y.; He, M. Molecular cloning and characterization of a putative mitogen-activated protein kinase (Erk1/2) gene Involvement in mantle immunity of Pinctada fucata (2018), Fish Shellfish Immunol., 80, 63-70 .
[Naidu 2016] Naidu, S.; Sutherland, C.; Zhang, Y.; Risco, A.; de la Vega, L.; Caunt, C.; Hastie, C.; Lamont, D.; Torrente, L.; Chowdhry, S.; Benjamin, I.; Keyse, S.; Cuenda, A.; Dinkova-Kostovaa, A. Heat shock factor 1 is a substrate for p38 mitogen-activated protein kinases (2016), Mol. Cell. Biol., 36, 2403-2417 .
[Qin 2018] Qin, W.; Li, S.; Miao, Y.; Shi, Q.; Wang, Y.; Li, J.; Chen, Z.; Wang, J.; Ling, C. Triptolide induces mitochondrial apoptosis through modulating dual specificity phosphatase 1/mitogen-activated protein kinases cascade in osteosarcoma cells (2018), Neoplasma, 65, 21-33 .
[Chen 2018] Chen, L.; Yang, D.; Zhang, Y.; Wu, L.; Zhang, Y.; Ye, L.; Pan, C.; He, Y.; Huang, L.; Ruan, Y.L.; Lu, G. Evidence for a specific and critical role of mitogen-activated protein kinase 20 in uni-to-binucleate transition of microgametogenesis in tomato (2018), New Phytol., 219, 176-194 .